Protein: TDA1
Species: Saccharomyces cerevisiae S288C
Database: Gene Ontology annotations (SGD)
Regulator gene: S000004905, protein kinase TDA1

Targets (1):
- HXK2 (S000003222), hexokinase 2: target of protein serine/threonine kinase activity, mutant phenotype, PMID 25593311
